Organism: Saccharolobus islandicus (strain L.S.2.15 / Lassen #1) (Sulfolobus islandicus)

Member: 3-phosphoshikimate 1-carboxyvinyltransferase, gene aroA (LS215_1933), UniProt C3MRB5, EC 2.5.1.19
  3-phosphoshikimate + phosphoenolpyruvate => 5-O-(1-carboxyvinyl)-3-phosphoshikimate + phosphate [RHEA:21256]
  Location: Cytoplasm
  Evidence for the pathway: by sequence model

Sub-pathway: chorismate from D-erythrose 4-phosphate and phosphoenolpyruvate
Step 4 of 7: Shikimate dehydrogenase (NADP(+)), gene aroE (LS215_1936), UniProt C3MRB8, EC 1.1.1.25
  shikimate + NADP(+) = 3-dehydroshikimate + NADPH + H(+) [RHEA:17737]
  Evidence for the pathway: by sequence model
Step 7 of 7: Chorismate synthase, gene aroC (LS215_1935), UniProt C3MRB7, EC 4.2.3.5
  5-O-(1-carboxyvinyl)-3-phosphoshikimate = chorismate + phosphate [RHEA:21020]
  Cofactors: FMNH2
  Function: Catalyzes the anti-1,4-elimination of the C-3 phosphate and the C-6 proR hydrogen from 5-enolpyruvylshikimate-3-phosphate (EPSP) to yield chorismate, which is the branch point compound that serves as the starting substrate for the three terminal pathways of aromatic amino acid biosynthesis. This reaction introduces a second double bond into the aromatic ring system.
  Evidence for the pathway: by sequence model

Pathway: chorismate biosynthesis (metabolic intermediate biosynthesis) in Saccharolobus islandicus (strain L.S.2.15 / Lassen #1) (Sulfolobus islandicus).
